Causal activity model. Organism: Saccharomyces cerevisiae S288C.

1. activity of RNY1 [mutant phenotype: PMID 33875662]
   is causally upstream of or within step 2 (mRNA catabolic process) [mutant phenotype: PMID 33875662]
2. mRNA catabolic process
   occurs in: vacuole [PMID 33875662]

Gene products: RNY1

Model: enabled by RNY1 Scer